Targeting signaling pathways in prostate cancer: mechanisms and clinical trials
Targeting signaling pathways in prostate cancer: mechanisms and clinical trials. Yundong He, et al. Signal Transduct Target Ther. 2022;7:198. PMC9232569, F2

AR signaling pathway and targeted therapeutic approaches in PCa. Androgen synthesis is regulated by the hypothalamic–pituitary–gonadal axis. When androgens such as testosterone (T) and DHT bind to AR, AR releases itself from the heat shock protein complex, translocates into the nucleus, and promotes gene transcription to accelerate tumor progression. Targeting the androgen-signaling axis includes multiple approaches, such as targeting GnRH to prevent luteinizing hormone release, targeting CYP17A1 to restrain androgen synthesis, or directly targeting AR to inhibit AR transcription activity. Parts of images generated from BioRender (https://biorender.com/)
